Rnf13 (MGI:MGI:1346341)
Organism: Mus musculus
Type: Gene Ontology causal activity model

Annotated activities:
- Rnf13 has ubiquitin protein ligase activity [PMID 19292867]